Organism: Mus musculus
Source: PhosphoSitePlus regulatory sites

Modified sites with a known effect (4):
- S163 phosphorylation: SSRRRSIsETEENTD | function: intracellular localization | process: carcinogenesis, induced; apoptosis, inhibited | PMID 20657550; 20841468; 34298892
- S183 phosphorylation: RHRKRRRsLSFDPSL | process: carcinogenesis, induced; apoptosis, inhibited | note: coexpression of S163D/S183D with Neu results in faster tumor formation | PMID 20841468
- T216 phosphorylation: SSSESTEtPSHQDLD | function: molecular association, regulation | PMID 11359766
- S394 phosphorylation: SQESDDYsQPSTSSS | function: protein degradation; molecular association, regulation; phosphorylation | process: cell growth, inhibited; transcription, induced | protein binding: p53 (disrupted) | note: strongly suppresses Myc oncogene-induced tumorigenesis ; S394 phosphorylation increased p53 activation (S15 phosphorylation) | PMID 27568562

Protein: Mdm2 (MDM2 proto-oncogene)
Protein type: EC 6.3.2.-; EC 6.3.2.19; Inhibitor; Ligase; NEDDYLATION LIGASE; Neddylation Ligase; Nucleolus; Oncoprotein; UBIQUITIN LIGASE; Ubiquitin conjugating system; Ubiquitin ligase
UniProt: P23804
